Phenobarbital
Xenopus laevis, Comparative Toxicogenomics Database, MeSH D010634

Phenobarbital results in increased expression of mRNA:
- CYP2B6.L (PMID 39039701)
